Organism: Mus musculus

Ligands in cell-cell communication lists:
- Sema3a (Semaphorin-3A): listed by CellChatDB v2, LIANA mouse consensus; SEMA3 signalling; secreted signaling; PMID 27533782
- Sema3b (Semaphorin-3B): listed by CellChatDB v2, LIANA mouse consensus; SEMA3 signalling; secreted signaling; PMID 27533782
- Sema3c (Semaphorin-3C): listed by CellChatDB v2, LIANA mouse consensus; SEMA3 signalling; secreted signaling; PMID 27533782
- Sema3d (Semaphorin-3D): listed by CellChatDB v2, LIANA mouse consensus; SEMA3 signalling; secreted signaling; PMID 27533782
- Sema4a (Semaphorin-4A): listed by CellChatDB v2, LIANA mouse consensus; SEMA4 signalling; cell-cell contact; PMID 27533782

Receptor: Nrp1+Plxna3